Hayer2005_CaMKII_noPKA_model3 (BioModels MODEL9086926384) (part 2 of 2)

Publication: PMID 16110334

42. CaMKII_slash_tot_CaM_CaMKII_slash_CaM_act_305_2: CaMKII_slash_tot_CaM_CaMKII_slash_CaM_act_305_slash_CaM_act_305_cplx [geometry] => CaMKII_slash_CaMKII_star__star__star_ [geometry] + CaMKII_slash_tot_CaM_CaMKII [geometry]
   rate = k3 * CaMKII_slash_tot_CaM_CaMKII_slash_CaM_act_305_slash_CaM_act_305_cplx
   with k3 = 5.4e-16 litre second^-1
43. CaMKII_slash_tot_CaM_CaMKII_slash_CaM_act_286_1: CaMKII_slash_CaMKII_minus_CaM [geometry] + CaMKII_slash_tot_CaM_CaMKII [geometry] <=> CaMKII_slash_tot_CaM_CaMKII_slash_CaM_act_286_slash_CaM_act_286_cplx [geometry]
   rate = k1 * CaMKII_slash_CaMKII_minus_CaM * CaMKII_slash_tot_CaM_CaMKII - k2 * CaMKII_slash_tot_CaM_CaMKII_slash_CaM_act_286_slash_CaM_act_286_cplx
   with k1 = 9.91197e-19 litre^2 10^-6 mole^-1 second^-1, k2 = 1.8e-16 litre second^-1
44. CaMKII_slash_tot_CaM_CaMKII_slash_CaM_act_286_2: CaMKII_slash_tot_CaM_CaMKII_slash_CaM_act_286_slash_CaM_act_286_cplx [geometry] => CaMKII_slash_CaMKII_minus_thr286_star__minus_CaM [geometry] + CaMKII_slash_tot_CaM_CaMKII [geometry]
   rate = k3 * CaMKII_slash_tot_CaM_CaMKII_slash_CaM_act_286_slash_CaM_act_286_cplx
   with k3 = 4.5e-17 litre second^-1
45. CaMKII_slash_tot_autonomous_CaMKII_slash_auton_305_1: CaMKII_slash_CaMKII_minus_thr286 [geometry] + CaMKII_slash_tot_autonomous_CaMKII [geometry] <=> CaMKII_slash_tot_autonomous_CaMKII_slash_auton_305_slash_auton_305_cplx [geometry]
   rate = k1 * CaMKII_slash_CaMKII_minus_thr286 * CaMKII_slash_tot_autonomous_CaMKII - k2 * CaMKII_slash_tot_autonomous_CaMKII_slash_auton_305_slash_auton_305_cplx
   with k1 = 7.71428e-18 litre^2 10^-6 mole^-1 second^-1, k2 = 2.16e-15 litre second^-1
   See Hanson and Schulman again, for afterburst rates of phosph.
46. CaMKII_slash_tot_autonomous_CaMKII_slash_auton_305_2: CaMKII_slash_tot_autonomous_CaMKII_slash_auton_305_slash_auton_305_cplx [geometry] => CaMKII_slash_CaMKII_star__star__star_ [geometry] + CaMKII_slash_tot_autonomous_CaMKII [geometry]
   rate = k3 * CaMKII_slash_tot_autonomous_CaMKII_slash_auton_305_slash_auton_305_cplx
   with k3 = 5.4e-16 litre second^-1
47. CaMKII_slash_tot_autonomous_CaMKII_slash_auton_286_1: CaMKII_slash_CaMKII_minus_CaM [geometry] + CaMKII_slash_tot_autonomous_CaMKII [geometry] <=> CaMKII_slash_tot_autonomous_CaMKII_slash_auton_286_slash_auton_286_cplx [geometry]
   rate = k1 * CaMKII_slash_CaMKII_minus_CaM * CaMKII_slash_tot_autonomous_CaMKII - k2 * CaMKII_slash_tot_autonomous_CaMKII_slash_auton_286_slash_auton_286_cplx
   with k1 = 6.42881e-19 litre^2 10^-6 mole^-1 second^-1, k2 = 1.8e-16 litre second^-1
48. CaMKII_slash_tot_autonomous_CaMKII_slash_auton_286_2: CaMKII_slash_tot_autonomous_CaMKII_slash_auton_286_slash_auton_286_cplx [geometry] => CaMKII_slash_CaMKII_minus_thr286_star__minus_CaM [geometry] + CaMKII_slash_tot_autonomous_CaMKII [geometry]
   rate = k3 * CaMKII_slash_tot_autonomous_CaMKII_slash_auton_286_slash_auton_286_cplx
   with k3 = 4.5e-17 litre second^-1
49. PP2A_slash_PP2A_minus_dephosph_minus_I1_1: PP1_slash_I1_star_ [geometry] + PP2A [geometry] <=> PP2A_slash_PP2A_minus_dephosph_minus_I1_slash_PP2A_minus_dephosph_minus_I1_cplx [geometry]
   rate = k1 * PP1_slash_I1_star_ * PP2A - k2 * PP2A_slash_PP2A_minus_dephosph_minus_I1_slash_PP2A_minus_dephosph_minus_I1_cplx
   with k1 = 5.81256e-17 litre^2 10^-6 mole^-1 second^-1, k2 = 7.50006e-16 litre second^-1
   PP2A does most of the dephosph of I1 at basal Ca levels. See the review by Cohen in Ann Rev Biochem 1989. For now, lets halve Km. k1 was 3.3e-6, now 6.6e-6
50. PP2A_slash_PP2A_minus_dephosph_minus_I1_2: PP2A_slash_PP2A_minus_dephosph_minus_I1_slash_PP2A_minus_dephosph_minus_I1_cplx [geometry] => PP1_slash_I1 [geometry] + PP2A [geometry]
   rate = k3 * PP2A_slash_PP2A_minus_dephosph_minus_I1_slash_PP2A_minus_dephosph_minus_I1_cplx
   with k3 = 1.8e-16 litre second^-1
51. PP2A_slash_PP2A_minus_dephosph_minus_PP1_minus_I_star__1: PP1_slash_PP1_minus_I1_star_ [geometry] + PP2A [geometry] <=> PP2A_slash_PP2A_minus_dephosph_minus_PP1_minus_I_star__slash_PP2A_minus_dephosph_minus_PP1_minus_I_star__cplx [geometry]
   rate = k1 * PP1_slash_PP1_minus_I1_star_ * PP2A - k2 * PP2A_slash_PP2A_minus_dephosph_minus_PP1_minus_I_star__slash_PP2A_minus_dephosph_minus_PP1_minus_I_star__cplx
   with k1 = 5.81256e-17 litre^2 10^-6 mole^-1 second^-1, k2 = 7.50006e-16 litre second^-1
   k1 changed from 3.3e-6 to 6.6e-6
52. PP2A_slash_PP2A_minus_dephosph_minus_PP1_minus_I_star__2: PP2A_slash_PP2A_minus_dephosph_minus_PP1_minus_I_star__slash_PP2A_minus_dephosph_minus_PP1_minus_I_star__cplx [geometry] => PP1_slash_PP1_minus_I1 [geometry] + PP2A [geometry]
   rate = k3 * PP2A_slash_PP2A_minus_dephosph_minus_PP1_minus_I_star__slash_PP2A_minus_dephosph_minus_PP1_minus_I_star__cplx
   with k3 = 1.8e-16 litre second^-1
53. PP2A_slash_PP2A_minus_dephosph_minus_I1_PSD_1: PP1_PSD_slash_I1_star_ [geometry_sbo_1_sbc_] + PP2A [geometry] <=> PP2A_slash_PP2A_minus_dephosph_minus_I1_PSD_slash_PP2A_minus_dephosph_minus_I1_PSD_cplx [geometry]
   rate = k1 * PP1_PSD_slash_I1_star_ * PP2A - k2 * PP2A_slash_PP2A_minus_dephosph_minus_I1_PSD_slash_PP2A_minus_dephosph_minus_I1_PSD_cplx
   with k1 = 6.4584e-18 litre^2 10^-6 mole^-1 second^-1, k2 = 7.50006e-16 litre second^-1
   PP2A does most of the dephosph of I1 at basal Ca levels. See the review by Cohen in Ann Rev Biochem 1989. For now, lets halve Km. k1 was 3.3e-6, now 6.6e-6
54. PP2A_slash_PP2A_minus_dephosph_minus_I1_PSD_2: PP2A_slash_PP2A_minus_dephosph_minus_I1_PSD_slash_PP2A_minus_dephosph_minus_I1_PSD_cplx [geometry] => PP1_PSD_slash_I1 [geometry_sbo_1_sbc_] + PP2A [geometry]
   rate = k3 * PP2A_slash_PP2A_minus_dephosph_minus_I1_PSD_slash_PP2A_minus_dephosph_minus_I1_PSD_cplx
   with k3 = 1.8e-16 litre second^-1
55. PP2A_slash_PP2A_minus_dephosph_minus_PP1_minus_I_star__PSD_1: PP1_PSD_slash_PP1_minus_I1_star_ [geometry_sbo_1_sbc_] + PP2A [geometry] <=> PP2A_slash_PP2A_minus_dephosph_minus_PP1_minus_I_star__PSD_slash_PP2A_minus_dephosph_minus_PP1_minus_I_star__PSD_cplx [geometry]
   rate = k1 * PP1_PSD_slash_PP1_minus_I1_star_ * PP2A - k2 * PP2A_slash_PP2A_minus_dephosph_minus_PP1_minus_I_star__PSD_slash_PP2A_minus_dephosph_minus_PP1_minus_I_star__PSD_cplx
   with k1 = 6.4584e-18 litre^2 10^-6 mole^-1 second^-1, k2 = 7.50006e-16 litre second^-1
   k1 changed from 3.3e-6 to 6.6e-6
56. PP2A_slash_PP2A_minus_dephosph_minus_PP1_minus_I_star__PSD_2: PP2A_slash_PP2A_minus_dephosph_minus_PP1_minus_I_star__PSD_slash_PP2A_minus_dephosph_minus_PP1_minus_I_star__PSD_cplx [geometry] => PP1_PSD_slash_PP1_minus_I1 [geometry_sbo_1_sbc_] + PP2A [geometry]
   rate = k3 * PP2A_slash_PP2A_minus_dephosph_minus_PP1_minus_I_star__PSD_slash_PP2A_minus_dephosph_minus_PP1_minus_I_star__PSD_cplx
   with k3 = 1.8e-16 litre second^-1
57. CaNAB_minus_Ca4_slash_dephosph_inhib1_noCaM_1: PP1_slash_I1_star_ [geometry] + CaNAB_minus_Ca4 [geometry] <=> CaNAB_minus_Ca4_slash_dephosph_inhib1_noCaM_slash_dephosph_inhib1_noCaM_cplx [geometry]
   rate = k1 * PP1_slash_I1_star_ * CaNAB_minus_Ca4 - k2 * CaNAB_minus_Ca4_slash_dephosph_inhib1_noCaM_slash_dephosph_inhib1_noCaM_cplx
   with k1 = 3.07798e-18 litre^2 10^-6 mole^-1 second^-1, k2 = 1.224e-17 litre second^-1
   The rates here are so slow I do not know if we should even bother with this enz reacn. These numbers are from Liu and Storm. Other refs suggest that the Km stays the same but the Vmax goes to 10% of the CaM stim levels. Prev: k1=2.2e-9, k2 = 0.0052, k3 = 0.0013 New : k1=5.7e-8, k2=.136, k3=.034
58. CaNAB_minus_Ca4_slash_dephosph_inhib1_noCaM_2: CaNAB_minus_Ca4_slash_dephosph_inhib1_noCaM_slash_dephosph_inhib1_noCaM_cplx [geometry] => PP1_slash_I1 [geometry] + CaNAB_minus_Ca4 [geometry]
   rate = k3 * CaNAB_minus_Ca4_slash_dephosph_inhib1_noCaM_slash_dephosph_inhib1_noCaM_cplx
   with k3 = 3.06e-18 litre second^-1
59. CaNAB_minus_Ca4_slash_dephosph_inhib1_noCaM_PSD_1: PP1_PSD_slash_I1_star_ [geometry_sbo_1_sbc_] + CaNAB_minus_Ca4 [geometry] <=> CaNAB_minus_Ca4_slash_dephosph_inhib1_noCaM_PSD_slash_dephosph_inhib1_noCaM_PSD_cplx [geometry]
   rate = k1 * PP1_PSD_slash_I1_star_ * CaNAB_minus_Ca4 - k2 * CaNAB_minus_Ca4_slash_dephosph_inhib1_noCaM_PSD_slash_dephosph_inhib1_noCaM_PSD_cplx
   with k1 = 3.42004e-19 litre^2 10^-6 mole^-1 second^-1, k2 = 1.224e-17 litre second^-1
   The rates here are so slow I do not know if we should even bother with this enz reacn. These numbers are from Liu and Storm. Other refs suggest that the Km stays the same but the Vmax goes to 10% of the CaM stim levels. Prev: k1=2.2e-9, k2 = 0.0052, k3 = 0.0013 New : k1=5.7e-8, k2=.136, k3=.034
60. CaNAB_minus_Ca4_slash_dephosph_inhib1_noCaM_PSD_2: CaNAB_minus_Ca4_slash_dephosph_inhib1_noCaM_PSD_slash_dephosph_inhib1_noCaM_PSD_cplx [geometry] => PP1_PSD_slash_I1 [geometry_sbo_1_sbc_] + CaNAB_minus_Ca4 [geometry]
   rate = k3 * CaNAB_minus_Ca4_slash_dephosph_inhib1_noCaM_PSD_slash_dephosph_inhib1_noCaM_PSD_cplx
   with k3 = 3.06e-18 litre second^-1
61. tot_minus_auto_minus_PSD_slash_auton_minus_305_minus_PSD_1: CaMKII_minus_thr286_minus_PSD [geometry_sbo_1_sbc_] + tot_minus_auto_minus_PSD [geometry_sbo_1_sbc_] <=> tot_minus_auto_minus_PSD_slash_auton_minus_305_minus_PSD_slash_auton_minus_305_minus_PSD_cplx [geometry_sbo_1_sbc_]
   rate = k1 * CaMKII_minus_thr286_minus_PSD * tot_minus_auto_minus_PSD - k2 * tot_minus_auto_minus_PSD_slash_auton_minus_305_minus_PSD_slash_auton_minus_305_minus_PSD_cplx
   with k1 = 6e-19 litre^2 10^-6 mole^-1 second^-1, k2 = 2.4e-16 litre second^-1
62. tot_minus_auto_minus_PSD_slash_auton_minus_305_minus_PSD_2: tot_minus_auto_minus_PSD_slash_auton_minus_305_minus_PSD_slash_auton_minus_305_minus_PSD_cplx [geometry_sbo_1_sbc_] => CaMKII_star__star__star__minus_PSD [geometry_sbo_1_sbc_] + tot_minus_auto_minus_PSD [geometry_sbo_1_sbc_]
   rate = k3 * tot_minus_auto_minus_PSD_slash_auton_minus_305_minus_PSD_slash_auton_minus_305_minus_PSD_cplx
   with k3 = 6e-17 litre second^-1
63. tot_minus_auto_minus_PSD_slash_auton_minus_286_minus_PSD_1: CaMKII_minus_CaM_minus_PSD [geometry_sbo_1_sbc_] + tot_minus_auto_minus_PSD [geometry_sbo_1_sbc_] <=> tot_minus_auto_minus_PSD_slash_auton_minus_286_minus_PSD_slash_auton_minus_286_minus_PSD_cplx [geometry_sbo_1_sbc_]
   rate = k1 * CaMKII_minus_CaM_minus_PSD * tot_minus_auto_minus_PSD - k2 * tot_minus_auto_minus_PSD_slash_auton_minus_286_minus_PSD_slash_auton_minus_286_minus_PSD_cplx
   with k1 = 4.99998e-20 litre^2 10^-6 mole^-1 second^-1, k2 = 2e-17 litre second^-1
64. tot_minus_auto_minus_PSD_slash_auton_minus_286_minus_PSD_2: tot_minus_auto_minus_PSD_slash_auton_minus_286_minus_PSD_slash_auton_minus_286_minus_PSD_cplx [geometry_sbo_1_sbc_] => CaMKII_minus_thr286_minus_CaM_minus_PSD [geometry_sbo_1_sbc_] + tot_minus_auto_minus_PSD [geometry_sbo_1_sbc_]
   rate = k3 * tot_minus_auto_minus_PSD_slash_auton_minus_286_minus_PSD_slash_auton_minus_286_minus_PSD_cplx
   with k3 = 5e-18 litre second^-1
65. tot_minus_auto_minus_PSD_slash_auton_minus_autoph_1: CaMKII_minus_PSD [geometry_sbo_1_sbc_] + tot_minus_auto_minus_PSD [geometry_sbo_1_sbc_] <=> tot_minus_auto_minus_PSD_slash_auton_minus_autoph_slash_auton_minus_autoph_cplx [geometry_sbo_1_sbc_]
   rate = k1 * CaMKII_minus_PSD * tot_minus_auto_minus_PSD - k2 * tot_minus_auto_minus_PSD_slash_auton_minus_autoph_slash_auton_minus_autoph_cplx
   with k1 = 1.99998e-19 litre^2 10^-6 mole^-1 second^-1, k2 = 8e-17 litre second^-1
66. tot_minus_auto_minus_PSD_slash_auton_minus_autoph_2: tot_minus_auto_minus_PSD_slash_auton_minus_autoph_slash_auton_minus_autoph_cplx [geometry_sbo_1_sbc_] => CaMKII_minus_thr286_minus_PSD [geometry_sbo_1_sbc_] + tot_minus_auto_minus_PSD [geometry_sbo_1_sbc_]
   rate = k3 * tot_minus_auto_minus_PSD_slash_auton_minus_autoph_slash_auton_minus_autoph_cplx
   with k3 = 2e-17 litre second^-1
67. PP1_minus_active_PSD_slash_Deph_minus_thr286_1: CaMKII_minus_thr286_minus_CaM_minus_PSD [geometry_sbo_1_sbc_] + PP1_minus_active_PSD [geometry_sbo_1_sbc_] <=> PP1_minus_active_PSD_slash_Deph_minus_thr286_slash_Deph_minus_thr286_cplx [geometry_sbo_1_sbc_]
   rate = k1 * CaMKII_minus_thr286_minus_CaM_minus_PSD * PP1_minus_active_PSD - k2 * PP1_minus_active_PSD_slash_Deph_minus_thr286_slash_Deph_minus_thr286_cplx
   with k1 = 4.99998e-18 litre^2 10^-6 mole^-1 second^-1, k2 = 8e-18 litre second^-1
68. PP1_minus_active_PSD_slash_Deph_minus_thr286_2: PP1_minus_active_PSD_slash_Deph_minus_thr286_slash_Deph_minus_thr286_cplx [geometry_sbo_1_sbc_] => CaMKII_minus_CaM_minus_PSD [geometry_sbo_1_sbc_] + PP1_minus_active_PSD [geometry_sbo_1_sbc_]
   rate = k3 * PP1_minus_active_PSD_slash_Deph_minus_thr286_slash_Deph_minus_thr286_cplx
   with k3 = 2e-18 litre second^-1
69. PP1_minus_active_PSD_slash_Deph_minus_thr286b_1: CaMKII_minus_thr286_minus_PSD [geometry_sbo_1_sbc_] + PP1_minus_active_PSD [geometry_sbo_1_sbc_] <=> PP1_minus_active_PSD_slash_Deph_minus_thr286b_slash_Deph_minus_thr286b_cplx [geometry_sbo_1_sbc_]
   rate = k1 * CaMKII_minus_thr286_minus_PSD * PP1_minus_active_PSD - k2 * PP1_minus_active_PSD_slash_Deph_minus_thr286b_slash_Deph_minus_thr286b_cplx
   with k1 = 4.99998e-18 litre^2 10^-6 mole^-1 second^-1, k2 = 8e-18 litre second^-1
70. PP1_minus_active_PSD_slash_Deph_minus_thr286b_2: PP1_minus_active_PSD_slash_Deph_minus_thr286b_slash_Deph_minus_thr286b_cplx [geometry_sbo_1_sbc_] => CaMKII_minus_PSD [geometry_sbo_1_sbc_] + PP1_minus_active_PSD [geometry_sbo_1_sbc_]
   rate = k3 * PP1_minus_active_PSD_slash_Deph_minus_thr286b_slash_Deph_minus_thr286b_cplx
   with k3 = 2e-18 litre second^-1
71. PP1_minus_active_PSD_slash_Deph_minus_thr286c_1: CaMKII_star__star__star__minus_PSD [geometry_sbo_1_sbc_] + PP1_minus_active_PSD [geometry_sbo_1_sbc_] <=> PP1_minus_active_PSD_slash_Deph_minus_thr286c_slash_Deph_minus_thr286c_cplx [geometry_sbo_1_sbc_]
   rate = k1 * CaMKII_star__star__star__minus_PSD * PP1_minus_active_PSD - k2 * PP1_minus_active_PSD_slash_Deph_minus_thr286c_slash_Deph_minus_thr286c_cplx
   with k1 = 4.99998e-18 litre^2 10^-6 mole^-1 second^-1, k2 = 8e-18 litre second^-1
72. PP1_minus_active_PSD_slash_Deph_minus_thr286c_2: PP1_minus_active_PSD_slash_Deph_minus_thr286c_slash_Deph_minus_thr286c_cplx [geometry_sbo_1_sbc_] => CaMKII_minus_thr305_minus_PSD [geometry_sbo_1_sbc_] + PP1_minus_active_PSD [geometry_sbo_1_sbc_]
   rate = k3 * PP1_minus_active_PSD_slash_Deph_minus_thr286c_slash_Deph_minus_thr286c_cplx
   with k3 = 2e-18 litre second^-1
73. PP1_minus_active_PSD_slash_Deph_minus_thr305a_1: CaMKII_minus_thr305_minus_PSD [geometry_sbo_1_sbc_] + PP1_minus_active_PSD [geometry_sbo_1_sbc_] <=> PP1_minus_active_PSD_slash_Deph_minus_thr305a_slash_Deph_minus_thr305a_cplx [geometry_sbo_1_sbc_]
   rate = k1 * CaMKII_minus_thr305_minus_PSD * PP1_minus_active_PSD - k2 * PP1_minus_active_PSD_slash_Deph_minus_thr305a_slash_Deph_minus_thr305a_cplx
   with k1 = 4.99998e-18 litre^2 10^-6 mole^-1 second^-1, k2 = 8e-18 litre second^-1
74. PP1_minus_active_PSD_slash_Deph_minus_thr305a_2: PP1_minus_active_PSD_slash_Deph_minus_thr305a_slash_Deph_minus_thr305a_cplx [geometry_sbo_1_sbc_] => CaMKII_minus_PSD [geometry_sbo_1_sbc_] + PP1_minus_active_PSD [geometry_sbo_1_sbc_]
   rate = k3 * PP1_minus_active_PSD_slash_Deph_minus_thr305a_slash_Deph_minus_thr305a_cplx
   with k3 = 2e-18 litre second^-1
75. PP1_minus_active_PSD_slash_Deph_minus_thr305_1: CaMKII_star__star__star__minus_PSD [geometry_sbo_1_sbc_] + PP1_minus_active_PSD [geometry_sbo_1_sbc_] <=> PP1_minus_active_PSD_slash_Deph_minus_thr305_slash_Deph_minus_thr305_cplx [geometry_sbo_1_sbc_]
   rate = k1 * CaMKII_star__star__star__minus_PSD * PP1_minus_active_PSD - k2 * PP1_minus_active_PSD_slash_Deph_minus_thr305_slash_Deph_minus_thr305_cplx
   with k1 = 4.99998e-18 litre^2 10^-6 mole^-1 second^-1, k2 = 8e-18 litre second^-1
76. PP1_minus_active_PSD_slash_Deph_minus_thr305_2: PP1_minus_active_PSD_slash_Deph_minus_thr305_slash_Deph_minus_thr305_cplx [geometry_sbo_1_sbc_] => CaMKII_minus_thr286_minus_PSD [geometry_sbo_1_sbc_] + PP1_minus_active_PSD [geometry_sbo_1_sbc_]
   rate = k3 * PP1_minus_active_PSD_slash_Deph_minus_thr305_slash_Deph_minus_thr305_cplx
   with k3 = 2e-18 litre second^-1
77. CaM_Ca_n_minus_CaNAB_slash_dephosph_inhib1_1: PP1_slash_I1_star_ [geometry] + CaM_Ca_n_minus_CaNAB [geometry] <=> CaM_Ca_n_minus_CaNAB_slash_dephosph_inhib1_slash_dephosph_inhib1_cplx [geometry]
   rate = k1 * PP1_slash_I1_star_ * CaM_Ca_n_minus_CaNAB - k2 * CaM_Ca_n_minus_CaNAB_slash_dephosph_inhib1_slash_dephosph_inhib1_cplx
   with k1 = 3.07798e-17 litre^2 10^-6 mole^-1 second^-1, k2 = 1.224e-16 litre second^-1
78. CaM_Ca_n_minus_CaNAB_slash_dephosph_inhib1_2: CaM_Ca_n_minus_CaNAB_slash_dephosph_inhib1_slash_dephosph_inhib1_cplx [geometry] => PP1_slash_I1 [geometry] + CaM_Ca_n_minus_CaNAB [geometry]
   rate = k3 * CaM_Ca_n_minus_CaNAB_slash_dephosph_inhib1_slash_dephosph_inhib1_cplx
   with k3 = 3.06e-17 litre second^-1
79. CaM_Ca_n_minus_CaNAB_slash_dephosph_minus_PP1_minus_I_star__1: PP1_slash_PP1_minus_I1_star_ [geometry] + CaM_Ca_n_minus_CaNAB [geometry] <=> CaM_Ca_n_minus_CaNAB_slash_dephosph_minus_PP1_minus_I_star__slash_dephosph_minus_PP1_minus_I_star__cplx [geometry]
   rate = k1 * PP1_slash_PP1_minus_I1_star_ * CaM_Ca_n_minus_CaNAB - k2 * CaM_Ca_n_minus_CaNAB_slash_dephosph_minus_PP1_minus_I_star__slash_dephosph_minus_PP1_minus_I_star__cplx
   with k1 = 3.07798e-17 litre^2 10^-6 mole^-1 second^-1, k2 = 1.224e-16 litre second^-1
80. CaM_Ca_n_minus_CaNAB_slash_dephosph_minus_PP1_minus_I_star__2: CaM_Ca_n_minus_CaNAB_slash_dephosph_minus_PP1_minus_I_star__slash_dephosph_minus_PP1_minus_I_star__cplx [geometry] => PP1_slash_PP1_minus_I1 [geometry] + CaM_Ca_n_minus_CaNAB [geometry]
   rate = k3 * CaM_Ca_n_minus_CaNAB_slash_dephosph_minus_PP1_minus_I_star__slash_dephosph_minus_PP1_minus_I_star__cplx
   with k3 = 3.06e-17 litre second^-1
81. CaM_Ca_n_minus_CaNAB_slash_dephosph_inhib1_PSD_1: PP1_PSD_slash_I1_star_ [geometry_sbo_1_sbc_] + CaM_Ca_n_minus_CaNAB [geometry] <=> CaM_Ca_n_minus_CaNAB_slash_dephosph_inhib1_PSD_slash_dephosph_inhib1_PSD_cplx [geometry]
   rate = k1 * PP1_PSD_slash_I1_star_ * CaM_Ca_n_minus_CaNAB - k2 * CaM_Ca_n_minus_CaNAB_slash_dephosph_inhib1_PSD_slash_dephosph_inhib1_PSD_cplx
   with k1 = 3.42004e-18 litre^2 10^-6 mole^-1 second^-1, k2 = 1.224e-16 litre second^-1
82. CaM_Ca_n_minus_CaNAB_slash_dephosph_inhib1_PSD_2: CaM_Ca_n_minus_CaNAB_slash_dephosph_inhib1_PSD_slash_dephosph_inhib1_PSD_cplx [geometry] => PP1_PSD_slash_I1 [geometry_sbo_1_sbc_] + CaM_Ca_n_minus_CaNAB [geometry]
   rate = k3 * CaM_Ca_n_minus_CaNAB_slash_dephosph_inhib1_PSD_slash_dephosph_inhib1_PSD_cplx
   with k3 = 3.06e-17 litre second^-1
83. CaM_Ca_n_minus_CaNAB_slash_dephosph_minus_PP1_minus_I_star__PSD_1: PP1_PSD_slash_PP1_minus_I1_star_ [geometry_sbo_1_sbc_] + CaM_Ca_n_minus_CaNAB [geometry] <=> CaM_Ca_n_minus_CaNAB_slash_dephosph_minus_PP1_minus_I_star__PSD_slash_dephosph_minus_PP1_minus_I_star__PSD_cplx [geometry]
   rate = k1 * PP1_PSD_slash_PP1_minus_I1_star_ * CaM_Ca_n_minus_CaNAB - k2 * CaM_Ca_n_minus_CaNAB_slash_dephosph_minus_PP1_minus_I_star__PSD_slash_dephosph_minus_PP1_minus_I_star__PSD_cplx
   with k1 = 3.42004e-18 litre^2 10^-6 mole^-1 second^-1, k2 = 1.224e-16 litre second^-1
84. CaM_Ca_n_minus_CaNAB_slash_dephosph_minus_PP1_minus_I_star__PSD_2: CaM_Ca_n_minus_CaNAB_slash_dephosph_minus_PP1_minus_I_star__PSD_slash_dephosph_minus_PP1_minus_I_star__PSD_cplx [geometry] => PP1_PSD_slash_PP1_minus_I1 [geometry_sbo_1_sbc_] + CaM_Ca_n_minus_CaNAB [geometry]
   rate = k3 * CaM_Ca_n_minus_CaNAB_slash_dephosph_minus_PP1_minus_I_star__PSD_slash_dephosph_minus_PP1_minus_I_star__PSD_cplx
   with k3 = 3.06e-17 litre second^-1
85. tot_minus_CaM_minus_CaMKII_minus_PSD_slash_CaM_minus_act_minus_305_minus_PSD_1: CaMKII_minus_thr286_minus_PSD [geometry_sbo_1_sbc_] + tot_minus_CaM_minus_CaMKII_minus_PSD [geometry_sbo_1_sbc_] <=> tot_minus_CaM_minus_CaMKII_minus_PSD_slash_CaM_minus_act_minus_305_minus_PSD_slash_CaM_minus_act_minus_305_minus_PSD_cplx [geometry_sbo_1_sbc_]
   rate = k1 * CaMKII_minus_thr286_minus_PSD * tot_minus_CaM_minus_CaMKII_minus_PSD - k2 * tot_minus_CaM_minus_CaMKII_minus_PSD_slash_CaM_minus_act_minus_305_minus_PSD_slash_CaM_minus_act_minus_305_minus_PSD_cplx
   with k1 = 9.375e-19 litre^2 10^-6 mole^-1 second^-1, k2 = 2.4e-16 litre second^-1
86. tot_minus_CaM_minus_CaMKII_minus_PSD_slash_CaM_minus_act_minus_305_minus_PSD_2: tot_minus_CaM_minus_CaMKII_minus_PSD_slash_CaM_minus_act_minus_305_minus_PSD_slash_CaM_minus_act_minus_305_minus_PSD_cplx [geometry_sbo_1_sbc_] => CaMKII_star__star__star__minus_PSD [geometry_sbo_1_sbc_] + tot_minus_CaM_minus_CaMKII_minus_PSD [geometry_sbo_1_sbc_]
   rate = k3 * tot_minus_CaM_minus_CaMKII_minus_PSD_slash_CaM_minus_act_minus_305_minus_PSD_slash_CaM_minus_act_minus_305_minus_PSD_cplx
   with k3 = 6e-17 litre second^-1
87. tot_minus_CaM_minus_CaMKII_minus_PSD_slash_CaM_minus_act_minus_286_minus_PSD_1: CaMKII_minus_CaM_minus_PSD [geometry_sbo_1_sbc_] + tot_minus_CaM_minus_CaMKII_minus_PSD [geometry_sbo_1_sbc_] <=> tot_minus_CaM_minus_CaMKII_minus_PSD_slash_CaM_minus_act_minus_286_minus_PSD_slash_CaM_minus_act_minus_286_minus_PSD_cplx [geometry_sbo_1_sbc_]
   rate = k1 * CaMKII_minus_CaM_minus_PSD * tot_minus_CaM_minus_CaMKII_minus_PSD - k2 * tot_minus_CaM_minus_CaMKII_minus_PSD_slash_CaM_minus_act_minus_286_minus_PSD_slash_CaM_minus_act_minus_286_minus_PSD_cplx
   with k1 = 7.8126e-20 litre^2 10^-6 mole^-1 second^-1, k2 = 2e-17 litre second^-1
88. tot_minus_CaM_minus_CaMKII_minus_PSD_slash_CaM_minus_act_minus_286_minus_PSD_2: tot_minus_CaM_minus_CaMKII_minus_PSD_slash_CaM_minus_act_minus_286_minus_PSD_slash_CaM_minus_act_minus_286_minus_PSD_cplx [geometry_sbo_1_sbc_] => CaMKII_minus_thr286_minus_CaM_minus_PSD [geometry_sbo_1_sbc_] + tot_minus_CaM_minus_CaMKII_minus_PSD [geometry_sbo_1_sbc_]
   rate = k3 * tot_minus_CaM_minus_CaMKII_minus_PSD_slash_CaM_minus_act_minus_286_minus_PSD_slash_CaM_minus_act_minus_286_minus_PSD_cplx
   with k3 = 5e-18 litre second^-1
89. tot_minus_CaM_minus_CaMKII_minus_PSD_slash_CaM_act_autoph_1: CaMKII_minus_PSD [geometry_sbo_1_sbc_] + tot_minus_CaM_minus_CaMKII_minus_PSD [geometry_sbo_1_sbc_] <=> tot_minus_CaM_minus_CaMKII_minus_PSD_slash_CaM_act_autoph_slash_CaM_act_autoph_cplx [geometry_sbo_1_sbc_]
   rate = k1 * CaMKII_minus_PSD * tot_minus_CaM_minus_CaMKII_minus_PSD - k2 * tot_minus_CaM_minus_CaMKII_minus_PSD_slash_CaM_act_autoph_slash_CaM_act_autoph_cplx
   with k1 = 3.12498e-19 litre^2 10^-6 mole^-1 second^-1, k2 = 8e-17 litre second^-1
90. tot_minus_CaM_minus_CaMKII_minus_PSD_slash_CaM_act_autoph_2: tot_minus_CaM_minus_CaMKII_minus_PSD_slash_CaM_act_autoph_slash_CaM_act_autoph_cplx [geometry_sbo_1_sbc_] => CaMKII_minus_thr286_minus_PSD [geometry_sbo_1_sbc_] + tot_minus_CaM_minus_CaMKII_minus_PSD [geometry_sbo_1_sbc_]
   rate = k3 * tot_minus_CaM_minus_CaMKII_minus_PSD_slash_CaM_act_autoph_slash_CaM_act_autoph_cplx
   with k3 = 2e-17 litre second^-1

Rules and equations
- CaMKII_slash_tot_CaM_CaMKII = CaMKII_slash_CaMKII_minus_CaM + CaMKII_slash_CaMKII_minus_thr286_star__minus_CaM
- CaMKII_slash_tot_autonomous_CaMKII = CaMKII_slash_CaMKII_minus_thr286 + CaMKII_slash_CaMKII_star__star__star_ + basal_CaMKII_cyt
- tot_minus_auto_minus_PSD = CaMKII_minus_thr286_minus_PSD + CaMKII_star__star__star__minus_PSD + basal_CaMKII_PSD
- num_286P_minus_PSD = CaMKII_minus_thr286_minus_CaM_minus_PSD + CaMKII_minus_thr286_minus_PSD
- actCaMKII_minus_PSD = CaMKII_minus_thr286_minus_CaM_minus_PSD + CaMKII_minus_CaM_minus_PSD + tot_minus_auto_minus_PSD
- tot_CaMKII_PSD = actCaMKII_minus_PSD + CaMKII_minus_PSD + CaMKII_minus_thr305_minus_PSD
- tot_CaMKII_cyt = CaMKII_slash_CaMKII_minus_CaM + CaMKII_slash_CaMKII_minus_thr286_star__minus_CaM + CaMKII_slash_CaMKII_minus_thr286 + CaMKII_slash_CaMKII_star__star__star_ + CaMKII_slash_CaMK_minus_thr305 + CaMKII_slash_CaMKII + basal_CaMKII_cyt
- act_CaMKII_cyt = CaMKII_slash_tot_CaM_CaMKII + CaMKII_slash_tot_autonomous_CaMKII
- tot_minus_CaM_minus_CaMKII_minus_PSD = CaMKII_minus_thr286_minus_CaM_minus_PSD + CaMKII_minus_CaM_minus_PSD